Pathway figure: XBP1 signaling pathway in endoplasmic reticulum stress (ERS) in DCD nephrocytes
Paper: XBP1s‐Orchestrated Soluble Mediators: Participants of Oxidative Stress in Renal Ischemia‐Reperfusion Injury Following Donation After Circulatory Death. Ji Zhang, et al. Mediators Inflamm. 2026;2026(NA). PMC13177842, F2

Caption: The XBP1 signaling pathway in endoplasmic reticulum stress (ERS) in DCD nephrocytes. IRE1α autophosphorylation activates RNase activity, splices XBP1u mRNA, and produces the active transcription factor XBP1s during ERS. XBP1s translocates to the nucleus, where it promotes the transcription of target genes involved in regulating survival, metabolism, and immune modulation
